Dynamic rerouting of the carbohydrate flux is key to counteracting oxidative stress (CellML model, repository ModelEngineering/ExplorerSB)

Publication: PMID 15520372

This CellML model runs in COR and OpenCell and the units are consistent throughout. It reproduces the published results and was converted from SBML with the help of Lukas Endler. Validation was done in both CellML and Matlab, Matlab was used to simulate variations in GAP and R concentrations and to reproduce figures 3A and B.
ABSTRACT: Heterotrimeric G protein signaling is regulated by signaling modules composed of heterotrimeric G proteins, active G protein-coupled receptors (Rs), which activate G proteins, and GTPase-activating proteins (GAPs), which deactivate G proteins. We term these modules GTPase-cycle modules. The local concentrations of these proteins are spatially regulated between plasma membrane microdomains and between the plasma membrane and cytosol, but no data or models are available that quantitatively explain the effect of such regulation on signaling. We present a computational model of the GTPase-cycle module that predicts that the interplay of local G protein, R, and GAP concentrations gives rise to 16 distinct signaling regimes and numerous intermediate signaling phenomena. The regimes suggest alternative modes of the GTPase-cycle module that occur based on defined local concentrations of the component proteins. In one mode, signaling occurs while G protein and receptor are unclustered and GAP eliminates signaling; in another, G protein and receptor are clustered and GAP can rapidly modulate signaling but does not eliminate it. Experimental data from multiple GTPase-cycle modules is interpreted in light of these predictions. The latter mode explains previously paradoxical data in which GAP does not alter maximal current amplitude of G protein-activated ion channels, but hastens signaling. The predictions indicate how variations in local concentrations of the component proteins create GTPase-cycle modules with distinctive phenotypes. They provide a quantitative framework for investigating how regulation of local concentrations of components of the GTPase-cycle module affects signaling.
The original paper reference is cited below:
Computational modeling reveals how interplay between components of a GTPase-cycle module regulates signal transduction, Scott J. Bornheimer, Mano R. Maurya, Marilyn Gist Farquhar, and Shankar Subramaniam, 2004, PNAS, volume 101, 15899-15904. PubMed ID: 15520372

Component differentials
  values: A = 0 molar, G = 0 molar, GA = 0 molar, T = 0.000468 molar, R = 1e-06 molar, GT = 0 molar, GD = 1e-08 molar, Pi_ = 0.0044 molar, D = 0.000149 molar, RG = 0 molar, RGT = 0 molar, GAT = 0 molar, GAD = 0 molar, RGD = 0 molar, RGA = 0 molar, RGAT = 0 molar, RGAD = 0 molar
  d(A)/dtime = -(A1 + A2 + A3 + A4 + A5 + A6)
  d(G)/dtime = D1 - (A1 + T1 + R1)
  d(GA)/dtime = A1 - T2 + D2 - R4
  d(T)/dtime = -(T1 + T3 + T2 + T4)
  d(R)/dtime = -(R1 + R2 + R3 + R4 + R5 + R6)
  d(GT)/dtime = T1 - P1 - R2 - A2
  d(GD)/dtime = P1 - D1 - A3 - R3
  d(Pi_)/dtime = P1 + P3 + P2 + P4
  d(D)/dtime = D1 + D3 + D2 + D4
  d(RG)/dtime = R1 - T3 + D3 - A4
  d(RGT)/dtime = T3 + R2 - P3 - A5
  d(GAT)/dtime = A2 + T2 - P2 - R5
  d(GAD)/dtime = A3 + P2 - D2 - R6
  d(RGD)/dtime = R3 + P3 - D3 - A6
  d(RGA)/dtime = A4 + R4 - T4 + D4
  d(RGAT)/dtime = T4 + R5 + A5 - P4
  d(RGAD)/dtime = P4 + A6 + R6 - D4
Component output
  values: G_tot = 1e-08 molar
  Z = (GT + RGT + RGAT + GAT) / G_tot
  v = (P_minus4 * RGAT + P_minus2 * GAT + P_minus3 * RGT + P_minus1 * GT) / G_tot
Component A1
  values: k1 = 8.78e+06 per molar per second, k2 = 8 per second
  A1 = k1 * G * A - k2 * GA
Component T1
  values: k1 = 529000 per molar per second, k2 = 8.38e-06 per second
  T1 = k1 * G * T - k2 * GT
Component R1
  values: k1 = 6.36e+08 per molar per second, k2 = 0.0179 per second
  R1 = k1 * G * R - k2 * RG
Component P1
  values: k1 = 0.013 per second, k2 = 9.03e-07 per molar per second
  P1 = k1 * GT - k2 * GD * Pi_
Component D1
  values: k1 = 0.0001 per second, k2 = 62.3 per molar per second
  D1 = k1 * GD - k2 * G * D
Component T3
  values: k1 = 853000 per molar per second, k2 = 0.00468 per second
  T3 = k1 * RG * T - k2 * RGT
Component R2
  values: k1 = 1.32e+08 per molar per second, k2 = 1.28 per second
  R2 = k1 * GT * R - k2 * RGT
Component A2
  values: k1 = 386000 per molar per second, k2 = 0.0408 per second
  A2 = k1 * GT * A - k2 * GAT
Component A3
  values: k1 = 64100 per molar per second, k2 = 0.95 per second
  A3 = k1 * GD * A - k2 * GAD
Component R3
  values: k1 = 9.47e+07 per molar per second, k2 = 0.00227 per second
  R3 = k1 * GD * R - k2 * RGD
Component P3
  values: k1 = 0.013 per second, k2 = 2.22e-09 per molar per second
  P3 = k1 * RGT - k2 * RGD * Pi_
Component D3
  values: k1 = 2 per second, k2 = 1.47e+06 per molar per second
  D3 = k1 * RGD - k2 * RG * D
Component T2
  values: k1 = 44700 per molar per second, k2 = 8.32e-08 per second
  T2 = k1 * GA * T - k2 * GAT
Component P2
  values: k1 = 25 per second, k2 = 0.244 per molar per second
  P2 = k1 * GAT - k2 * GAD * Pi_
Component D2
  values: k1 = 0.0001 per second, k2 = 3.83 per molar per second
  D2 = k1 * GAD - k2 * GA * D
Component A4
  values: k1 = 74300 per molar per second, k2 = 0.00572 per second
  A4 = k1 * RG * A - k2 * RGA
Component R4
  values: k1 = 2.28e+07 per molar per second, k2 = 5.43e-05 per second
  R4 = k1 * GA * R - k2 * RGA
Component T4
  values: k1 = 1.62e+06 per molar per second, k2 = 0.00875 per second
  T4 = k1 * RGA * T - k2 * RGAT
Component R5
  values: k1 = 6.2e+06 per molar per second, k2 = 0.0433 per second
  R5 = k1 * GAT * R - k2 * RGAT
Component A5
  values: k1 = 6.3e+06 per molar per second, k2 = 0.478 per second
  A5 = k1 * RGT * A - k2 * RGAT
Component P4
  values: k1 = 25 per second, k2 = 0.00297 per molar per second
  P4 = k1 * RGAT - k2 * RGAD * Pi_
Component A6
  values: k1 = 13000 per molar per second, k2 = 0.685 per second
  A6 = k1 * RGD * A - k2 * RGAD
Component R6
  values: k1 = 4.94e+07 per molar per second, k2 = 0.00421 per second
  R6 = k1 * GAD * R - k2 * RGAD
Component D4
  values: k1 = 2.75 per second, k2 = 2940 per molar per second
  D4 = k1 * RGAD - k2 * RGA * D